RNF2: innate immunity interactions (part 2 of 2)
Curated in InnateDB. Organism: Homo sapiens.

- RNF2 interacts with PARP12 (physical association). coimmunoprecipitation, epithelial cell, prostate gland, PMID 24457600; affinity chromatography technology, PMID 24457600
- RNF2 interacts with PCGF1 (physical association). affinity chromatography technology, PMID 16943429; affinity chromatography technology, PMID 22493164; affinity chromatography technology, PMID 22325352; anti bait coimmunoprecipitation, epithelial cell, prostate gland, PMID 24457600; affinity chromatography technology, PMID 24457600
- RNF2 interacts with PCGF2 (physical association). affinity chromatography technology, PMID 19636380; affinity chromatography technology, PMID 17936708; affinity chromatography technology, PMID 22493164; affinity chromatography technology, PMID 22844243; affinity chromatography technology, PMID 22325352; anti bait coimmunoprecipitation, epithelial cell, prostate gland, PMID 24457600; affinity chromatography technology, PMID 24457600
- RNF2 interacts with PCGF3 (physical association). affinity chromatography technology, PMID 22493164; affinity chromatography technology, PMID 22325352; anti bait coimmunoprecipitation, epithelial cell, prostate gland, PMID 24457600; affinity chromatography technology, PMID 24457600
- RNF2 interacts with PCGF5 (physical association). affinity chromatography technology, PMID 22493164; affinity chromatography technology, PMID 22325352; anti bait coimmunoprecipitation, epithelial cell, prostate gland, PMID 24457600; affinity chromatography technology, PMID 24457600
- RNF2 interacts with PCGF6 (physical association). affinity chromatography technology, PMID 22325352; anti bait coimmunoprecipitation, epithelial cell, prostate gland, PMID 24457600; affinity chromatography technology, PMID 24457600
- RNF2 interacts with PDCD11 (physical association). anti bait coimmunoprecipitation, epithelial cell, prostate gland, PMID 24457600; affinity chromatography technology, PMID 24457600
- RNF2 interacts with PDE4DIP (physical association). anti bait coimmunoprecipitation, epithelial cell, prostate gland, PMID 24457600; affinity chromatography technology, PMID 24457600
- RNF2 interacts with PDLIM5 (physical association). anti bait coimmunoprecipitation, epithelial cell, prostate gland, PMID 24457600; affinity chromatography technology, PMID 24457600
- RNF2 interacts with PDS5B (physical association). anti bait coimmunoprecipitation, epithelial cell, prostate gland, PMID 24457600; affinity chromatography technology, PMID 24457600
- RNF2 interacts with PES1 (physical association). anti bait coimmunoprecipitation, epithelial cell, prostate gland, PMID 24457600; affinity chromatography technology, PMID 24457600
- RNF2 interacts with PFKL (physical association). coimmunoprecipitation, epithelial cell, prostate gland, PMID 24457600; affinity chromatography technology, PMID 24457600
- RNF2 interacts with PGAM5 (physical association). anti bait coimmunoprecipitation, epithelial cell, prostate gland, PMID 24457600; affinity chromatography technology, PMID 24457600
- RNF2 interacts with PHB (physical association). affinity chromatography technology, PMID 17873902; coimmunoprecipitation, epithelial cell, prostate gland, PMID 24457600; affinity chromatography technology, PMID 24457600
- RNF2 interacts with PHB2 (physical association). affinity chromatography technology, PMID 18629613; anti bait coimmunoprecipitation, epithelial cell, prostate gland, PMID 24457600; affinity chromatography technology, PMID 24457600
- RNF2 interacts with PHC2 (physical association). affinity chromatography technology, PMID 15563468; affinity chromatography technology, PMID 22325352; anti bait coimmunoprecipitation, epithelial cell, prostate gland, PMID 24457600; affinity chromatography technology, PMID 24457600
- RNF2 interacts with PHC3 (physical association). affinity chromatography technology, PMID 22325352; anti bait coimmunoprecipitation, epithelial cell, prostate gland, PMID 24457600; affinity chromatography technology, PMID 24457600
- RNF2 interacts with PHF5A (physical association). coimmunoprecipitation, epithelial cell, prostate gland, PMID 24457600; affinity chromatography technology, PMID 24457600
- RNF2 interacts with PHGDH (physical association). anti bait coimmunoprecipitation, epithelial cell, prostate gland, PMID 24457600; affinity chromatography technology, PMID 24457600
- RNF2 interacts with PLAA (physical association). anti bait coimmunoprecipitation, epithelial cell, prostate gland, PMID 24457600; affinity chromatography technology, PMID 24457600
- RNF2 interacts with PNO1 (physical association). coimmunoprecipitation, epithelial cell, prostate gland, PMID 24457600; affinity chromatography technology, PMID 24457600
- RNF2 interacts with POGZ (physical association). anti bait coimmunoprecipitation, epithelial cell, prostate gland, PMID 24457600; affinity chromatography technology, PMID 24457600
- RNF2 interacts with POLR1A (physical association). anti bait coimmunoprecipitation, epithelial cell, prostate gland, PMID 24457600; affinity chromatography technology, PMID 24457600
- RNF2 interacts with POLR2B (physical association). anti bait coimmunoprecipitation, epithelial cell, prostate gland, PMID 24457600; affinity chromatography technology, PMID 24457600
- RNF2 interacts with POLR2E (physical association). coimmunoprecipitation, epithelial cell, prostate gland, PMID 24457600; affinity chromatography technology, PMID 24457600
- RNF2 interacts with POLR2H (physical association). anti bait coimmunoprecipitation, epithelial cell, prostate gland, PMID 24457600; affinity chromatography technology, PMID 24457600
- RNF2 interacts with PPAN (physical association). coimmunoprecipitation, epithelial cell, prostate gland, PMID 24457600
- RNF2 interacts with PPP6C (physical association). coimmunoprecipitation, epithelial cell, prostate gland, PMID 24457600; affinity chromatography technology, PMID 24457600
- RNF2 interacts with PRPF19 (physical association). coimmunoprecipitation, epithelial cell, prostate gland, PMID 24457600; affinity chromatography technology, PMID 24457600
- RNF2 interacts with PRPF8 (physical association). anti bait coimmunoprecipitation, epithelial cell, prostate gland, PMID 24457600; affinity chromatography technology, PMID 24457600
- RNF2 interacts with PTBP1 (physical association). anti bait coimmunoprecipitation, epithelial cell, prostate gland, PMID 24457600; affinity chromatography technology, PMID 24457600
- RNF2 interacts with PURB (physical association). coimmunoprecipitation, epithelial cell, prostate gland, PMID 24457600; affinity chromatography technology, PMID 24457600
- RNF2 interacts with PWP1 (physical association). anti bait coimmunoprecipitation, epithelial cell, prostate gland, PMID 24457600; affinity chromatography technology, PMID 24457600
- RNF2 interacts with PWP2 (physical association). anti bait coimmunoprecipitation, epithelial cell, prostate gland, PMID 24457600; affinity chromatography technology, PMID 24457600
- RNF2 interacts with PYCR1 (physical association). anti bait coimmunoprecipitation, epithelial cell, prostate gland, PMID 24457600; affinity chromatography technology, PMID 24457600
- RNF2 interacts with RAB10 (physical association). coimmunoprecipitation, epithelial cell, prostate gland, PMID 24457600; affinity chromatography technology, PMID 24457600
- RNF2 interacts with RAD21 (physical association). anti bait coimmunoprecipitation, epithelial cell, prostate gland, PMID 24457600; affinity chromatography technology, PMID 24457600
- RNF2 interacts with RALY (physical association). coimmunoprecipitation, epithelial cell, prostate gland, PMID 24457600; affinity chromatography technology, PMID 24457600
- RNF2 interacts with RAN (physical association). anti bait coimmunoprecipitation, epithelial cell, prostate gland, PMID 24457600; affinity chromatography technology, PMID 24457600
- RNF2 interacts with RANBP2 (physical association). anti bait coimmunoprecipitation, epithelial cell, prostate gland, PMID 24457600; affinity chromatography technology, PMID 24457600
- RNF2 interacts with RANGAP1 (physical association). anti bait coimmunoprecipitation, epithelial cell, prostate gland, PMID 24457600; affinity chromatography technology, PMID 24457600
- RNF2 interacts with RBBP4 (physical association). anti bait coimmunoprecipitation, epithelial cell, prostate gland, PMID 24457600; affinity chromatography technology, PMID 24457600
- RNF2 interacts with RBM14 (physical association). anti bait coimmunoprecipitation, epithelial cell, prostate gland, PMID 24457600; affinity chromatography technology, PMID 24457600
- RNF2 interacts with RBM28 (physical association). anti bait coimmunoprecipitation, epithelial cell, prostate gland, PMID 24457600; affinity chromatography technology, PMID 24457600
- RNF2 interacts with RBM39 (physical association). anti bait coimmunoprecipitation, epithelial cell, prostate gland, PMID 24457600; affinity chromatography technology, PMID 24457600
- RNF2 interacts with RBM47 (physical association). anti bait coimmunoprecipitation, epithelial cell, prostate gland, PMID 24457600; affinity chromatography technology, PMID 24457600
- RNF2 interacts with RBM5 (physical association). anti bait coimmunoprecipitation, epithelial cell, prostate gland, PMID 24457600; affinity chromatography technology, PMID 24457600
- RNF2 interacts with RBMX (physical association). anti bait coimmunoprecipitation, epithelial cell, prostate gland, PMID 24457600; affinity chromatography technology, PMID 24457600
- RNF2 interacts with RCC1 (physical association). anti bait coimmunoprecipitation, epithelial cell, prostate gland, PMID 24457600; affinity chromatography technology, PMID 24457600
- RNF2 interacts with RCN1 (physical association). coimmunoprecipitation, epithelial cell, prostate gland, PMID 24457600; affinity chromatography technology, PMID 24457600
- RNF2 interacts with RELA (physical association). anti bait coimmunoprecipitation, epithelial cell, prostate gland, PMID 24457600; affinity chromatography technology, PMID 24457600
- RNF2 interacts with REPIN1 (physical association). anti bait coimmunoprecipitation, epithelial cell, prostate gland, PMID 24457600; affinity chromatography technology, PMID 24457600
- RNF2 interacts with RER1 (physical association). coimmunoprecipitation, epithelial cell, prostate gland, PMID 24457600; affinity chromatography technology, PMID 24457600
- RNF2 interacts with RFC4 (physical association). anti bait coimmunoprecipitation, epithelial cell, prostate gland, PMID 24457600; affinity chromatography technology, PMID 24457600
- RNF2 interacts with RHOT2 (physical association). coimmunoprecipitation, epithelial cell, prostate gland, PMID 24457600; affinity chromatography technology, PMID 24457600
- RNF2 interacts with RNF114 (physical association). coimmunoprecipitation, epithelial cell, prostate gland, PMID 24457600; affinity chromatography technology, PMID 24457600
- RNF2 interacts with RNF222 (physical association). anti bait coimmunoprecipitation, epithelial cell, prostate gland, PMID 24457600; affinity chromatography technology, PMID 24457600
- RNF2 interacts with RPF2 (physical association). coimmunoprecipitation, epithelial cell, prostate gland, PMID 24457600; affinity chromatography technology, PMID 24457600
- RNF2 interacts with RPL10 (physical association). anti bait coimmunoprecipitation, epithelial cell, prostate gland, PMID 24457600; affinity chromatography technology, PMID 24457600
- RNF2 interacts with RPL10A (physical association). anti bait coimmunoprecipitation, epithelial cell, prostate gland, PMID 24457600; affinity chromatography technology, PMID 24457600
- RNF2 interacts with RPL13A (physical association). anti bait coimmunoprecipitation, epithelial cell, prostate gland, PMID 24457600; affinity chromatography technology, PMID 24457600
- RNF2 interacts with RPL14 (physical association). anti bait coimmunoprecipitation, epithelial cell, prostate gland, PMID 24457600; affinity chromatography technology, PMID 24457600
- RNF2 interacts with RPL15 (physical association). anti bait coimmunoprecipitation, epithelial cell, prostate gland, PMID 24457600; affinity chromatography technology, PMID 24457600
- RNF2 interacts with RPL17 (physical association). anti bait coimmunoprecipitation, epithelial cell, prostate gland, PMID 24457600
- RNF2 interacts with RPL18A (physical association). anti bait coimmunoprecipitation, epithelial cell, prostate gland, PMID 24457600; affinity chromatography technology, PMID 24457600
- RNF2 interacts with RPL19 (physical association). anti bait coimmunoprecipitation, epithelial cell, prostate gland, PMID 24457600; affinity chromatography technology, PMID 24457600
- RNF2 interacts with RPL21 (physical association). anti bait coimmunoprecipitation, epithelial cell, prostate gland, PMID 24457600; affinity chromatography technology, PMID 24457600
- RNF2 interacts with RPL22 (physical association). coimmunoprecipitation, epithelial cell, prostate gland, PMID 24457600; affinity chromatography technology, PMID 24457600
- RNF2 interacts with RPL23A (physical association). anti bait coimmunoprecipitation, epithelial cell, prostate gland, PMID 24457600; affinity chromatography technology, PMID 24457600
- RNF2 interacts with RPL24 (physical association). anti bait coimmunoprecipitation, epithelial cell, prostate gland, PMID 24457600; affinity chromatography technology, PMID 24457600
- RNF2 interacts with RPL26 (physical association). anti bait coimmunoprecipitation, epithelial cell, prostate gland, PMID 24457600; affinity chromatography technology, PMID 24457600
- RNF2 interacts with RPL27 (physical association). anti bait coimmunoprecipitation, epithelial cell, prostate gland, PMID 24457600; affinity chromatography technology, PMID 24457600
- RNF2 interacts with RPL27A (physical association). anti bait coimmunoprecipitation, epithelial cell, prostate gland, PMID 24457600; affinity chromatography technology, PMID 24457600
- RNF2 interacts with RPL28 (physical association). anti bait coimmunoprecipitation, epithelial cell, prostate gland, PMID 24457600; affinity chromatography technology, PMID 24457600
- RNF2 interacts with RPL29 (physical association). anti bait coimmunoprecipitation, epithelial cell, prostate gland, PMID 24457600; affinity chromatography technology, PMID 24457600
- RNF2 interacts with RPL3 (physical association). anti bait coimmunoprecipitation, epithelial cell, prostate gland, PMID 24457600; affinity chromatography technology, PMID 24457600
- RNF2 interacts with RPL31 (physical association). anti bait coimmunoprecipitation, epithelial cell, prostate gland, PMID 24457600; affinity chromatography technology, PMID 24457600
- RNF2 interacts with RPL32 (physical association). anti bait coimmunoprecipitation, epithelial cell, prostate gland, PMID 24457600; affinity chromatography technology, PMID 24457600
- RNF2 interacts with RPL34 (physical association). anti bait coimmunoprecipitation, epithelial cell, prostate gland, PMID 24457600; affinity chromatography technology, PMID 24457600
- RNF2 interacts with RPL36 (physical association). anti bait coimmunoprecipitation, epithelial cell, prostate gland, PMID 24457600; affinity chromatography technology, PMID 24457600
- RNF2 interacts with RPL38 (physical association). coimmunoprecipitation, epithelial cell, prostate gland, PMID 24457600; affinity chromatography technology, PMID 24457600
- RNF2 interacts with RPL4 (physical association). anti bait coimmunoprecipitation, epithelial cell, prostate gland, PMID 24457600; affinity chromatography technology, PMID 24457600
- RNF2 interacts with RPL6 (physical association). anti bait coimmunoprecipitation, epithelial cell, prostate gland, PMID 24457600; affinity chromatography technology, PMID 24457600
- RNF2 interacts with RPL7 (physical association). anti bait coimmunoprecipitation, epithelial cell, prostate gland, PMID 24457600; affinity chromatography technology, PMID 24457600
- RNF2 interacts with RPL7A (physical association). anti bait coimmunoprecipitation, epithelial cell, prostate gland, PMID 24457600; affinity chromatography technology, PMID 24457600
- RNF2 interacts with RPL7L1 (physical association). coimmunoprecipitation, epithelial cell, prostate gland, PMID 24457600; affinity chromatography technology, PMID 24457600
- RNF2 interacts with RPLP1 (physical association). anti bait coimmunoprecipitation, epithelial cell, prostate gland, PMID 24457600; affinity chromatography technology, PMID 24457600
- RNF2 interacts with RPN1 (physical association). anti bait coimmunoprecipitation, epithelial cell, prostate gland, PMID 24457600; affinity chromatography technology, PMID 24457600
- RNF2 interacts with RPS10 (physical association). anti bait coimmunoprecipitation, epithelial cell, prostate gland, PMID 24457600; affinity chromatography technology, PMID 24457600
- RNF2 interacts with RPS11 (physical association). anti bait coimmunoprecipitation, epithelial cell, prostate gland, PMID 24457600; affinity chromatography technology, PMID 24457600
- RNF2 interacts with RPS12 (physical association). coimmunoprecipitation, epithelial cell, prostate gland, PMID 24457600; affinity chromatography technology, PMID 24457600
- RNF2 interacts with RPS13 (physical association). anti bait coimmunoprecipitation, epithelial cell, prostate gland, PMID 24457600; affinity chromatography technology, PMID 24457600
- RNF2 interacts with RPS15 (physical association). coimmunoprecipitation, epithelial cell, prostate gland, PMID 24457600; affinity chromatography technology, PMID 24457600
- RNF2 interacts with RPS15A (physical association). anti bait coimmunoprecipitation, epithelial cell, prostate gland, PMID 24457600; affinity chromatography technology, PMID 24457600
- RNF2 interacts with RPS17L (physical association). anti bait coimmunoprecipitation, epithelial cell, prostate gland, PMID 24457600; affinity chromatography technology, PMID 24457600
- RNF2 interacts with RPS19 (physical association). anti bait coimmunoprecipitation, epithelial cell, prostate gland, PMID 24457600; affinity chromatography technology, PMID 24457600
- RNF2 interacts with RPS19BP1 (physical association). coimmunoprecipitation, epithelial cell, prostate gland, PMID 24457600; affinity chromatography technology, PMID 24457600
- RNF2 interacts with RPS2 (physical association). anti bait coimmunoprecipitation, epithelial cell, prostate gland, PMID 24457600; affinity chromatography technology, PMID 24457600
- RNF2 interacts with RPS24 (physical association). anti bait coimmunoprecipitation, epithelial cell, prostate gland, PMID 24457600; affinity chromatography technology, PMID 24457600
- RNF2 interacts with RPS26 (physical association). anti bait coimmunoprecipitation, epithelial cell, prostate gland, PMID 24457600; affinity chromatography technology, PMID 24457600
- RNF2 interacts with RPS3A (physical association). anti bait coimmunoprecipitation, epithelial cell, prostate gland, PMID 24457600; affinity chromatography technology, PMID 24457600
- RNF2 interacts with RPS4Y1 (physical association). coimmunoprecipitation, epithelial cell, prostate gland, PMID 24457600; affinity chromatography technology, PMID 24457600
- RNF2 interacts with RPS6KA4 (physical association). anti bait coimmunoprecipitation, epithelial cell, prostate gland, PMID 24457600; affinity chromatography technology, PMID 24457600
- RNF2 interacts with RPS7 (physical association). anti bait coimmunoprecipitation, epithelial cell, prostate gland, PMID 24457600; affinity chromatography technology, PMID 24457600
- RNF2 interacts with RPS8 (physical association). anti bait coimmunoprecipitation, epithelial cell, prostate gland, PMID 24457600; affinity chromatography technology, PMID 24457600
- RNF2 interacts with RRP1 (physical association). anti bait coimmunoprecipitation, epithelial cell, prostate gland, PMID 24457600; affinity chromatography technology, PMID 24457600
- RNF2 interacts with RRP1B (physical association). anti bait coimmunoprecipitation, epithelial cell, prostate gland, PMID 24457600; affinity chromatography technology, PMID 24457600
- RNF2 interacts with RRP7A (physical association). anti bait coimmunoprecipitation, epithelial cell, prostate gland, PMID 24457600; affinity chromatography technology, PMID 24457600
- RNF2 interacts with RRP8 (physical association). coimmunoprecipitation, epithelial cell, prostate gland, PMID 24457600; affinity chromatography technology, PMID 24457600
- RNF2 interacts with RSL1D1 (physical association). anti bait coimmunoprecipitation, epithelial cell, prostate gland, PMID 24457600; affinity chromatography technology, PMID 24457600
- RNF2 interacts with RUVBL1 (physical association). anti bait coimmunoprecipitation, epithelial cell, prostate gland, PMID 24457600; affinity chromatography technology, PMID 24457600
- RNF2 interacts with RUVBL2 (physical association). anti bait coimmunoprecipitation, epithelial cell, prostate gland, PMID 24457600; affinity chromatography technology, PMID 24457600
- RNF2 interacts with RYBP (physical association). affinity chromatography technology, PMID 22325352; anti bait coimmunoprecipitation, epithelial cell, prostate gland, PMID 24457600; affinity chromatography technology, PMID 24457600
- RNF2 interacts with SAMHD1 (physical association). anti bait coimmunoprecipitation, epithelial cell, prostate gland, PMID 24457600; affinity chromatography technology, PMID 24457600
- RNF2 interacts with SAP18 (physical association). coimmunoprecipitation, epithelial cell, prostate gland, PMID 24457600; affinity chromatography technology, PMID 24457600
- RNF2 interacts with SART3 (physical association). anti bait coimmunoprecipitation, epithelial cell, prostate gland, PMID 24457600; affinity chromatography technology, PMID 24457600
- RNF2 interacts with SCML2 (physical association). affinity chromatography technology, PMID 22325352; anti bait coimmunoprecipitation, epithelial cell, prostate gland, PMID 24457600; affinity chromatography technology, PMID 24457600
- RNF2 interacts with SEC16A (physical association). anti bait coimmunoprecipitation, epithelial cell, prostate gland, PMID 24457600; affinity chromatography technology, PMID 24457600
- RNF2 interacts with SEC22B (physical association). coimmunoprecipitation, epithelial cell, prostate gland, PMID 24457600; affinity chromatography technology, PMID 24457600
- RNF2 interacts with SF3B1 (physical association). anti bait coimmunoprecipitation, epithelial cell, prostate gland, PMID 24457600; affinity chromatography technology, PMID 24457600
- RNF2 interacts with SF3B2 (physical association). anti bait coimmunoprecipitation, epithelial cell, prostate gland, PMID 24457600; affinity chromatography technology, PMID 24457600
- RNF2 interacts with SF3B3 (physical association). anti bait coimmunoprecipitation, epithelial cell, prostate gland, PMID 24457600; affinity chromatography technology, PMID 24457600
- RNF2 interacts with SFXN1 (physical association). anti bait coimmunoprecipitation, epithelial cell, prostate gland, PMID 24457600; affinity chromatography technology, PMID 24457600
- RNF2 interacts with SFXN2 (physical association). coimmunoprecipitation, epithelial cell, prostate gland, PMID 24457600; affinity chromatography technology, PMID 24457600
- RNF2 interacts with SKP1 (physical association). affinity chromatography technology, PMID 22325352; anti bait coimmunoprecipitation, epithelial cell, prostate gland, PMID 24457600; affinity chromatography technology, PMID 24457600
- RNF2 interacts with SLC25A10 (physical association). anti bait coimmunoprecipitation, epithelial cell, prostate gland, PMID 24457600
- RNF2 interacts with SLC25A11 (physical association). anti bait coimmunoprecipitation, epithelial cell, prostate gland, PMID 24457600; affinity chromatography technology, PMID 24457600
- RNF2 interacts with SLC25A22 (physical association). anti bait coimmunoprecipitation, epithelial cell, prostate gland, PMID 24457600; affinity chromatography technology, PMID 24457600
- RNF2 interacts with SLC27A3 (physical association). coimmunoprecipitation, epithelial cell, prostate gland, PMID 24457600; affinity chromatography technology, PMID 24457600
- RNF2 interacts with SMARCA4 (physical association). anti bait coimmunoprecipitation, epithelial cell, prostate gland, PMID 24457600; affinity chromatography technology, PMID 24457600
- RNF2 interacts with SMARCA5 (physical association). anti bait coimmunoprecipitation, epithelial cell, prostate gland, PMID 24457600; affinity chromatography technology, PMID 24457600
- RNF2 interacts with SMARCC1 (physical association). anti bait coimmunoprecipitation, epithelial cell, prostate gland, PMID 24457600; affinity chromatography technology, PMID 24457600
- RNF2 interacts with SMARCD2 (physical association). anti bait coimmunoprecipitation, epithelial cell, prostate gland, PMID 24457600; affinity chromatography technology, PMID 24457600
- RNF2 interacts with SMC1A (physical association). anti bait coimmunoprecipitation, epithelial cell, prostate gland, PMID 24457600; affinity chromatography technology, PMID 24457600
- RNF2 interacts with SMC3 (physical association). anti bait coimmunoprecipitation, epithelial cell, prostate gland, PMID 24457600; affinity chromatography technology, PMID 24457600
- RNF2 interacts with SNRNP200 (physical association). anti bait coimmunoprecipitation, epithelial cell, prostate gland, PMID 24457600; affinity chromatography technology, PMID 24457600
- RNF2 interacts with SNRNP70 (physical association). anti bait coimmunoprecipitation, epithelial cell, prostate gland, PMID 24457600; affinity chromatography technology, PMID 24457600
- RNF2 interacts with SNRPD1 (physical association). coimmunoprecipitation, epithelial cell, prostate gland, PMID 24457600; affinity chromatography technology, PMID 24457600
- RNF2 interacts with SNRPD2 (physical association). anti bait coimmunoprecipitation, epithelial cell, prostate gland, PMID 24457600; affinity chromatography technology, PMID 24457600
- RNF2 interacts with SNRPD3 (physical association). coimmunoprecipitation, epithelial cell, prostate gland, PMID 24457600; affinity chromatography technology, PMID 24457600
- RNF2 interacts with SNRPN (physical association). anti bait coimmunoprecipitation, epithelial cell, prostate gland, PMID 24457600; affinity chromatography technology, PMID 24457600
- RNF2 interacts with SON (physical association). anti bait coimmunoprecipitation, epithelial cell, prostate gland, PMID 24457600; affinity chromatography technology, PMID 24457600
- RNF2 interacts with SPECC1 (physical association). anti bait coimmunoprecipitation, epithelial cell, prostate gland, PMID 24457600; affinity chromatography technology, PMID 24457600
- RNF2 interacts with SPRR1A (physical association). anti bait coimmunoprecipitation, epithelial cell, prostate gland, PMID 24457600; affinity chromatography technology, PMID 24457600
- RNF2 interacts with SPRR2A (physical association). anti bait coimmunoprecipitation, epithelial cell, prostate gland, PMID 24457600; affinity chromatography technology, PMID 24457600
- RNF2 interacts with SRSF1 (physical association). anti bait coimmunoprecipitation, epithelial cell, prostate gland, PMID 24457600; affinity chromatography technology, PMID 24457600
- RNF2 interacts with SRSF10 (physical association). coimmunoprecipitation, epithelial cell, prostate gland, PMID 24457600; affinity chromatography technology, PMID 24457600
- RNF2 interacts with SRSF3 (physical association). anti bait coimmunoprecipitation, epithelial cell, prostate gland, PMID 24457600; affinity chromatography technology, PMID 24457600
- RNF2 interacts with SRSF9 (physical association). anti bait coimmunoprecipitation, epithelial cell, prostate gland, PMID 24457600; affinity chromatography technology, PMID 24457600
- RNF2 interacts with SSB (physical association). anti bait coimmunoprecipitation, epithelial cell, prostate gland, PMID 24457600; affinity chromatography technology, PMID 24457600
- RNF2 interacts with SSRP1 (physical association). anti bait coimmunoprecipitation, epithelial cell, prostate gland, PMID 24457600; affinity chromatography technology, PMID 24457600
- RNF2 interacts with STRBP (physical association). anti bait coimmunoprecipitation, epithelial cell, prostate gland, PMID 24457600; affinity chromatography technology, PMID 24457600
- RNF2 interacts with SUGP2 (physical association). coimmunoprecipitation, epithelial cell, prostate gland, PMID 24457600; affinity chromatography technology, PMID 24457600
- RNF2 interacts with SUPT16H (physical association). anti bait coimmunoprecipitation, epithelial cell, prostate gland, PMID 24457600; affinity chromatography technology, PMID 24457600
- RNF2 interacts with SYNCRIP (physical association). anti bait coimmunoprecipitation, epithelial cell, prostate gland, PMID 24457600; affinity chromatography technology, PMID 24457600
- RNF2 interacts with SYNE1 (physical association). anti bait coimmunoprecipitation, epithelial cell, prostate gland, PMID 24457600; affinity chromatography technology, PMID 24457600
- RNF2 interacts with TBL1XR1 (physical association). anti bait coimmunoprecipitation, epithelial cell, prostate gland, PMID 24457600; affinity chromatography technology, PMID 24457600
- RNF2 interacts with TDRKH (physical association). anti bait coimmunoprecipitation, epithelial cell, prostate gland, PMID 24457600; affinity chromatography technology, PMID 24457600
- RNF2 interacts with TECR (physical association). anti bait coimmunoprecipitation, epithelial cell, prostate gland, PMID 24457600; affinity chromatography technology, PMID 24457600
- RNF2 interacts with TEX10 (physical association). anti bait coimmunoprecipitation, epithelial cell, prostate gland, PMID 24457600; affinity chromatography technology, PMID 24457600
- RNF2 interacts with TFRC (physical association). anti bait coimmunoprecipitation, epithelial cell, prostate gland, PMID 24457600; affinity chromatography technology, PMID 24457600
- RNF2 interacts with THEM6 (physical association). anti bait coimmunoprecipitation, epithelial cell, prostate gland, PMID 24457600; affinity chromatography technology, PMID 24457600
- RNF2 interacts with THOC2 (physical association). anti bait coimmunoprecipitation, epithelial cell, prostate gland, PMID 24457600; affinity chromatography technology, PMID 24457600
- RNF2 interacts with THOC6 (physical association). anti bait coimmunoprecipitation, epithelial cell, prostate gland, PMID 24457600; affinity chromatography technology, PMID 24457600
- RNF2 interacts with THRAP3 (physical association). anti bait coimmunoprecipitation, epithelial cell, prostate gland, PMID 24457600; affinity chromatography technology, PMID 24457600
- RNF2 interacts with TIAM2 (physical association). anti bait coimmunoprecipitation, epithelial cell, prostate gland, PMID 24457600; affinity chromatography technology, PMID 24457600
- RNF2 interacts with TIMM50 (physical association). anti bait coimmunoprecipitation, epithelial cell, prostate gland, PMID 24457600; affinity chromatography technology, PMID 24457600
- RNF2 interacts with TMED10 (physical association). coimmunoprecipitation, epithelial cell, prostate gland, PMID 24457600; affinity chromatography technology, PMID 24457600
- RNF2 interacts with TPI1 (physical association). coimmunoprecipitation, epithelial cell, prostate gland, PMID 24457600; affinity chromatography technology, PMID 24457600
- RNF2 interacts with TPM3 (physical association). anti bait coimmunoprecipitation, epithelial cell, prostate gland, PMID 24457600; affinity chromatography technology, PMID 24457600
- RNF2 interacts with TRA2A (physical association). coimmunoprecipitation, epithelial cell, prostate gland, PMID 24457600; affinity chromatography technology, PMID 24457600
- RNF2 interacts with TRAF2 (physical association). anti bait coimmunoprecipitation, epithelial cell, prostate gland, PMID 24457600; affinity chromatography technology, PMID 24457600
- RNF2 interacts with TRIM14 (physical association). coimmunoprecipitation, epithelial cell, prostate gland, PMID 24457600; affinity chromatography technology, PMID 24457600
- RNF2 interacts with TRIM24 (physical association). anti bait coimmunoprecipitation, epithelial cell, prostate gland, PMID 24457600; affinity chromatography technology, PMID 24457600
- RNF2 interacts with TRIM25 (physical association). anti bait coimmunoprecipitation, epithelial cell, prostate gland, PMID 24457600; affinity chromatography technology, PMID 24457600
- RNF2 interacts with TRIM26 (physical association). anti bait coimmunoprecipitation, epithelial cell, prostate gland, PMID 24457600; affinity chromatography technology, PMID 24457600
- RNF2 interacts with TRIM28 (physical association). anti bait coimmunoprecipitation, epithelial cell, prostate gland, PMID 24457600; affinity chromatography technology, PMID 24457600
- RNF2 interacts with TUBA1B (physical association). coimmunoprecipitation, epithelial cell, prostate gland, PMID 24457600; affinity chromatography technology, PMID 24457600
- RNF2 interacts with TUBAL3 (physical association). coimmunoprecipitation, epithelial cell, prostate gland, PMID 24457600; affinity chromatography technology, PMID 24457600
- RNF2 interacts with TUBB2A (physical association). coimmunoprecipitation, epithelial cell, prostate gland, PMID 24457600; affinity chromatography technology, PMID 24457600
- RNF2 interacts with TUBB4B (physical association). anti bait coimmunoprecipitation, epithelial cell, prostate gland, PMID 24457600; affinity chromatography technology, PMID 24457600
- RNF2 interacts with TUFM (physical association). anti bait coimmunoprecipitation, epithelial cell, prostate gland, PMID 24457600; affinity chromatography technology, PMID 24457600
- RNF2 interacts with U2AF1 (physical association). anti bait coimmunoprecipitation, epithelial cell, prostate gland, PMID 24457600; affinity chromatography technology, PMID 24457600
- RNF2 interacts with U2AF2 (physical association). anti bait coimmunoprecipitation, epithelial cell, prostate gland, PMID 24457600; affinity chromatography technology, PMID 24457600
- RNF2 interacts with UACA (physical association). anti bait coimmunoprecipitation, epithelial cell, prostate gland, PMID 24457600; affinity chromatography technology, PMID 24457600
- RNF2 interacts with UBTF (physical association). anti bait coimmunoprecipitation, epithelial cell, prostate gland, PMID 24457600; affinity chromatography technology, PMID 24457600
- RNF2 interacts with UPF1 (physical association). anti bait coimmunoprecipitation, epithelial cell, prostate gland, PMID 24457600; affinity chromatography technology, PMID 24457600
- RNF2 interacts with USMG5 (physical association). coimmunoprecipitation, epithelial cell, prostate gland, PMID 24457600; affinity chromatography technology, PMID 24457600
- RNF2 interacts with UTP6 (physical association). anti bait coimmunoprecipitation, epithelial cell, prostate gland, PMID 24457600; affinity chromatography technology, PMID 24457600
- RNF2 interacts with VCP (physical association). affinity chromatography technology, PMID 23383273; anti bait coimmunoprecipitation, epithelial cell, prostate gland, PMID 24457600; affinity chromatography technology, PMID 24457600
- RNF2 interacts with VDAC3 (physical association). coimmunoprecipitation, epithelial cell, prostate gland, PMID 24457600; affinity chromatography technology, PMID 24457600
- RNF2 interacts with VGF (physical association). anti bait coimmunoprecipitation, epithelial cell, prostate gland, PMID 24457600; affinity chromatography technology, PMID 24457600
- RNF2 interacts with WDR12 (physical association). anti bait coimmunoprecipitation, epithelial cell, prostate gland, PMID 24457600; affinity chromatography technology, PMID 24457600
- RNF2 interacts with WDR43 (physical association). anti bait coimmunoprecipitation, epithelial cell, prostate gland, PMID 24457600; affinity chromatography technology, PMID 24457600
- RNF2 interacts with WDR46 (physical association). anti bait coimmunoprecipitation, epithelial cell, prostate gland, PMID 24457600; affinity chromatography technology, PMID 24457600
- RNF2 interacts with WIZ (physical association). anti bait coimmunoprecipitation, epithelial cell, prostate gland, PMID 24457600; affinity chromatography technology, PMID 24457600
- RNF2 interacts with XPO1 (physical association). coimmunoprecipitation, epithelial cell, prostate gland, PMID 24457600; affinity chromatography technology, PMID 24457600
- RNF2 interacts with XRCC5 (physical association). anti bait coimmunoprecipitation, epithelial cell, prostate gland, PMID 24457600; affinity chromatography technology, PMID 24457600
- RNF2 interacts with YAF2 (physical association). affinity chromatography technology, PMID 22325352; anti bait coimmunoprecipitation, epithelial cell, prostate gland, PMID 24457600; affinity chromatography technology, PMID 24457600
- RNF2 interacts with YBX1 (physical association). anti bait coimmunoprecipitation, epithelial cell, prostate gland, PMID 24457600; affinity chromatography technology, PMID 24457600
- RNF2 interacts with YTHDF1 (physical association). anti bait coimmunoprecipitation, epithelial cell, prostate gland, PMID 24457600; affinity chromatography technology, PMID 24457600
- RNF2 interacts with YTHDF2 (physical association). anti bait coimmunoprecipitation, epithelial cell, prostate gland, PMID 24457600; affinity chromatography technology, PMID 24457600
- RNF2 interacts with YY1 (physical association). affinity chromatography technology, PMID 16624538; anti bait coimmunoprecipitation, epithelial cell, prostate gland, PMID 24457600; affinity chromatography technology, PMID 24457600
- RNF2 interacts with ZC3H15 (physical association). coimmunoprecipitation, epithelial cell, prostate gland, PMID 24457600; affinity chromatography technology, PMID 24457600
- RNF2 interacts with ZC3H4 (physical association). anti bait coimmunoprecipitation, epithelial cell, prostate gland, PMID 24457600; affinity chromatography technology, PMID 24457600
- RNF2 interacts with ZC3HAV1 (physical association). anti bait coimmunoprecipitation, epithelial cell, prostate gland, PMID 24457600; affinity chromatography technology, PMID 24457600
- RNF2 interacts with ZC3HAV1L (physical association). coimmunoprecipitation, epithelial cell, prostate gland, PMID 24457600; affinity chromatography technology, PMID 24457600
- RNF2 interacts with ZFP91 (physical association). anti bait coimmunoprecipitation, epithelial cell, prostate gland, PMID 24457600; affinity chromatography technology, PMID 24457600
- RNF2 interacts with ZFR (physical association). anti bait coimmunoprecipitation, epithelial cell, prostate gland, PMID 24457600; affinity chromatography technology, PMID 24457600
- RNF2 interacts with ZNF326 (physical association). anti bait coimmunoprecipitation, epithelial cell, prostate gland, PMID 24457600; affinity chromatography technology, PMID 24457600
- RNF2 interacts with ZNF346 (physical association). coimmunoprecipitation, epithelial cell, prostate gland, PMID 24457600; affinity chromatography technology, PMID 24457600
- RNF2 interacts with ZNF512 (physical association). anti bait coimmunoprecipitation, epithelial cell, prostate gland, PMID 24457600; affinity chromatography technology, PMID 24457600
- SCMH1 interacts with RNF2 (physical association). affinity chromatography technology, PMID 22325352; affinity chromatography technology, PMID 23207902; anti bait coimmunoprecipitation, epithelial cell, prostate gland, PMID 24457600; affinity chromatography technology, PMID 24457600
- SUZ12 interacts with RNF2 (physical association). anti bait coimmunoprecipitation, epithelial cell, prostate gland, PMID 24457600; affinity chromatography technology, PMID 24457600
- TAF15 interacts with RNF2 (physical association). anti bait coimmunoprecipitation, epithelial cell, prostate gland, PMID 24457600; affinity chromatography technology, PMID 24457600
- USP7 interacts with RNF2 (physical association). affinity chromatography technology, PMID 20800574; affinity chromatography technology, PMID 20601937; affinity chromatography technology, PMID 22325352; anti bait coimmunoprecipitation, epithelial cell, prostate gland, PMID 24457600; anti tag coimmunoprecipitation, PMID 20601937; affinity chromatography technology, PMID 24457600